(2E,11Z)-octadecenoyl-CoA (cpd35947) in ModelSEED biochemistry

formula C39H62N7O17P3S, charge -4, mass 1025.937; SMILES CCCCCC/C=C\CCCCCCC/C=C/C(=O)SCCNC(=O)CCNC(=O)[C@H](O)C(C)(C)COP(=O)([O-])OP(=O)([O-])OC[C@H]1O[C@@H](n2cnc3c(N)ncnc32)[C@H](O)[C@@H]1OP(=O)([O-])[O-]; InChIKey OPMPWWFMNYWBGF-PKYBCSRXSA-J

Synonyms: (2E,11Z)-octadecadienoyl-CoA; (2E,11Z)-octadecadienoyl-coenzyme A(4-); 18:2-delta2,delta11-CoA; 2-trans,11-cis-octadecenoyl-CoA; 2trans,11cis-octadecadienoyl-CoA(4-); 2trans,11cis-octadecadienoyl-coenzyme A(4-); 3'-phosphonatoadenosine 5'-{3-[(3R)-3-hydroxy-4-({3-[(2-{[(2E,11Z)-octadec-2,11-dienoyl]sulfanyl}ethyl)amino]-3-oxopropyl}amino)-2,2-dimethyl-4-oxobutyl] diphosphate}

MetaCyc CPD-19163; ChEBI 76558

Formed in:
- ETF-Oxidized + (Z)-11-octadecenoic acyl-CoA <=> ETF-Reduced + (2E,11Z)-octadecenoyl-CoA (rxn40677, EC 1.3.8.-)
- (R)-3-hydroxy-(11Z)-octadecenoyl-CoA <=> H2O + (2E,11Z)-octadecenoyl-CoA (rxn51041)
Consumed in:
- H2O + (2E,11Z)-octadecenoyl-CoA <=> (S)-3-hydroxy-(11Z)-octadecenoyl-CoA (rxn44753)
- NADPH + H+ + (2E,11Z)-octadecenoyl-CoA => NADP + (Z)-11-octadecenoic acyl-CoA (rxn51042)